Organisms with evidence: Thioalkalivibrio paradoxus ARh 1
Source: MetaCyc

Reactions in order:
1. thiocyanate + H2O + 2 oxidized c-type cytochrome => cyanate + S0 + 2 reduced c-type cytochrome + 2 H+ (EC 1.8.2.7)
   enzyme: thiocyanate dehydrogenase [Thioalkalivibrio paradoxus ARh 1], encoded by tcdH (W0DP94)

Genes (1): tcdH

The pathway described above is: thiocyanate degradation I

Identifier: P581-PWY
Synonyms: thiocyanate metabolism; thiocyanate utilization; cyanate pathway
Pathway class: Thiocyanate Degradation
Linked pathways: hydrogen sulfide -> oxidation to tetrathionate
Expected taxonomic range: Bacteria
